furfural + hydrogen cyanide = (2R)-2-(furan-2-yl)-2-hydroxyacetonitrile
Rhea reaction RHEA:77519

Participants:
- furfural: CHEBI:34768; formula C5H4O2, charge 0; SMILES O=Cc1ccco1
- hydrogen cyanide: CHEBI:18407; formula CHN, charge 0; SMILES C#N
- (2R)-2-(furan-2-yl)-2-hydroxyacetonitrile: CHEBI:197329; formula C6H5NO2, charge 0; SMILES N#C[C@@H](O)c1ccco1
Reaction SMILES (left to right): [H]C(=O)C1=CC=CO1.C#N>>N#C[C@@H](O)C1=CC=CO1
Status: approved, chemically balanced.
Gene Ontology function: GO:0052892 aromatic (S)-hydroxynitrile lyase activity
Comment: Published in: Schmidt, M., Herve, S., Klempier, N. and Griengl, H. Preparation of optically active cyanohydrins using the (S)-hydroxynitrile lyase from Hevea brasiliensis. Tetrahedron 52 (1996) 7833–7840 DOI=10.1016/0040-4020(96)00354-7
Specific form of: an aromatic (S)-hydroxynitrile = an aromatic aldehyde + hydrogen cyanide (RHEA:54660)

Enzymes curated in Swiss-Prot (1 proteins, 1 organisms):
- Hevea brasiliensis (Para rubber tree) (Siphonia brasiliensis): HNL, (S)-hydroxynitrile lyase (P52704; experimental)
